CAPN12 (Homo sapiens): relations recorded in Comparative Toxicogenomics Database

CAPN12 is affected by BKM120 [PMID 36139627]; aflatoxin B1 [PMID 27153756, 30157460]; aristolochic acid A [PMID 33212167]; benzo[a]pyrene [PMID 27901495, 32234424]; bis(2-chloroethyl) sulfide [PMID 25102026]; bisphenol A [PMID 31601247]; calcitriol [PMID 21592394]; carbamazepine [PMID 25979313]; cyclosporin A [PMID 27989131]; doxorubicin [PMID 29803840]; pesticide [PMID 29459480]; propanal [PMID 26079696]; sodium arsenite [PMID 34032870, 37682722]; sotorasib [PMID 36139627]; testosterone [PMID 21592394]; trametinib [PMID 36139627]; valproic acid [PMID 17292431, 25979313].